Fe2-siderophores (cpd36294) in ModelSEED biochemistry

formula FeR, charge 1; SMILES [*][Fe+]

Synonyms: a siderophore-bound Fe(II)

MetaCyc Fe2-siderophores

Consumed in:
- NAD + H+ + 2 Fe2-siderophores <=> NADH + 2 Cytochromes-CL-Red (rxn42630, EC 1.16.1.7)
- H+ + NAD-P-OR-NOP + 2 Fe2-siderophores <=> 2 Cytochromes-CL-Red + NADH-P-OR-NOP (rxn45867, EC 1.16.1.10)
- Fe2-siderophores <=> Fe+2 + Siderophore (rxn46075)
- NADP + H+ + 2 Fe2-siderophores <=> NADPH + 2 Cytochromes-CL-Red (rxn58608)